twn (ZFIN:ZDB-GENE-070117-2440)
GO-CAM causal activity model. Organism: Danio rerio.

Annotated activities:
- ZDB-GENE-070117-2440 acts causally upstream of or within ventricular system development [mutant phenotype: PMID 9007238]